Kcnq2, Kcnq3 mouse PMID:20885443
GO-CAM causal activity model. Organism: Mus musculus.

Activities:
1. activity of Kcnq3 [PMID 20885443]
   occurs in: hippocampal neuron [PMID 20885443]
   is causally upstream of or within neuron apoptotic process [PMID 20885443]
2. activity of Kcnq2 [PMID 20885443]
   occurs in: hippocampal neuron [PMID 20885443]
   is causally upstream of or within neuron apoptotic process [PMID 20885443]
3. activity of Kcnq2 [PMID 20885443]
   is causally upstream of or within gene expression [PMID 20885443]
4. activity of Kcnq3 [PMID 20885443]
   is causally upstream of or within gene expression [PMID 20885443]
5. activity of Kcnq2 [PMID 20885443]
   is causally upstream of or within mitochondrial depolarization [PMID 20885443]
6. activity of Kcnq3 [PMID 20885443]
   is causally upstream of or within mitochondrial depolarization [PMID 20885443]
7. activity of Kcnq2 [PMID 20885443]
   is causally upstream of or within protein transport [PMID 20885443]
8. activity of Kcnq3 [PMID 20885443]
   is causally upstream of or within protein transport [PMID 20885443]
9. activity of Kcnq2 [PMID 20885443]
   is causally upstream of or within apoptosome assembly [PMID 20885443]
10. activity of Kcnq3 [PMID 20885443]
   is causally upstream of or within apoptosome assembly [PMID 20885443]
11. activity of Kcnq2 [PMID 20885443]
   is causally upstream of or within protein import into nucleus [PMID 20885443]
12. activity of Kcnq3 [PMID 20885443]
   is causally upstream of or within protein import into nucleus [PMID 20885443]

Gene products: Kcnq2, Kcnq3